iDPM21RW: Model of Dolosigranulum pigrum 83VPs KB5 (BioModels MODEL2012220003): Fatty acid degradation - Dolosigranulum pigrum
Organism: Dolosigranulum pigrum
24 reactions and 4 genes.

1. Acetyl-CoA C-acetyltransferase, EC 2.3.1.9
   2 Acetyl-CoA ⇌ Acetoacetyl-CoA + Coenzyme A  (cytosol)
   Genes: WP_143333054.1 or WP_143333907.1

2. 3-hydroxyacyl-CoA dehydrogenase (acetoacetyl-CoA), EC 1.1.1.35
   Acetoacetyl-CoA + H+ + Nicotinamide adenine dinucleotide - reduced ⇌ (S)-3-Hydroxybutanoyl-CoA + Nicotinamide adenine dinucleotide  (cytosol)
   Genes: WP_112778781.1

3. 3-hydroxyacyl-CoA dehydratase (3-hydroxybutanoyl-CoA), EC 4.2.1.55, 4.2.1.150, 4.2.1.17
   (S)-3-Hydroxybutanoyl-CoA ⇌ Crotonoyl-CoA + H2O  (cytosol)
   Genes: WP_112778781.1

4. Acetyl-CoA C-acyltransferase (butanoyl-CoA) (r), EC 2.3.1.9, 2.3.1.16
   Acetyl-CoA + Butanoyl-CoA ⇌ 3-Oxohexanoyl-CoA + Coenzyme A  (cytosol)
   Genes: WP_143333054.1 or WP_143333907.1

5. 3-hydroxyacyl-CoA dehydrogenase (3-oxohexanoyl-CoA), EC 1.1.1.211, 1.1.1.35
   3-Oxohexanoyl-CoA + H+ + Nicotinamide adenine dinucleotide - reduced ⇌ (S)-3-Hydroxyhexanoyl-CoA + Nicotinamide adenine dinucleotide  (cytosol)
   Genes: WP_112778781.1

6. 3-hydroxyacyl-CoA dehydratase (3-hydroxyhexanoyl-CoA), EC 4.2.1.74, 4.2.1.17
   (S)-3-Hydroxyhexanoyl-CoA ⇌ H2O + Trans-Hex-2-enoyl-CoA  (cytosol)
   Genes: WP_112778781.1

7. Acetyl-CoA C-acyltransferase (octanoyl-CoA) (r), EC 2.3.1.9, 2.3.1.16
   Acetyl-CoA + Octanoyl-CoA (n-C8:0CoA) ⇌ 3-Oxodecanoyl-CoA + Coenzyme A  (cytosol)
   Genes: WP_143333054.1

8. 3-hydroxyacyl-CoA dehydrogenase (3-oxodecanoyl-CoA), EC 1.1.1.211, 1.1.1.35
   3-Oxodecanoyl-CoA + H+ + Nicotinamide adenine dinucleotide - reduced ⇌ (S)-3-Hydroxydecanoyl-CoA + Nicotinamide adenine dinucleotide  (cytosol)
   Genes: WP_112778781.1

9. 3-hydroxyacyl-CoA dehydratase (3-hydroxydecanoyl-CoA), EC 4.2.1.74, 4.2.1.17
   (S)-3-Hydroxydecanoyl-CoA ⇌ Trans-Dec-2-enoyl-CoA + H2O  (cytosol)
   Genes: WP_112778781.1

10. Acetyl-CoA C-acyltransferase (dodecanoyl-CoA) (r), EC 2.3.1.9, 2.3.1.16
   Acetyl-CoA + Dodecanoyl-CoA (n-C12:0CoA) ⇌ 3-Oxotetradecanoyl-CoA + Coenzyme A  (cytosol)
   Genes: WP_143333054.1

11. 3-hydroxyacyl-CoA dehydrogenase (3-oxotetradecanoyl-CoA), EC 1.1.1.211, 1.1.1.35
   3-Oxotetradecanoyl-CoA + H+ + Nicotinamide adenine dinucleotide - reduced ⇌ (S)-3-Hydroxytetradecanoyl-CoA + Nicotinamide adenine dinucleotide  (cytosol)
   Genes: WP_112778781.1

12. 3-hydroxyacyl-CoA dehydratase (3-hydroxytetradecanoyl-CoA), EC 4.2.1.74, 4.2.1.17
   (S)-3-Hydroxytetradecanoyl-CoA ⇌ H2O + Trans-Tetradec-2-enoyl-CoA  (cytosol)
   Genes: WP_112778781.1

13. Acyl-CoA dehydrogenase (tetradecanoyl-CoA), EC 1.3.8.7, 1.3.8.9, 1.3.99.-, 1.3.8.8, 1.3.99.3, 1.3.3.6
   Flavin adenine dinucleotide oxidized + Tetradecanoyl-CoA (n-C14:0CoA) ⇌ Flavin adenine dinucleotide reduced + Trans-Tetradec-2-enoyl-CoA  (cytosol)

14. Acetyl-CoA C-acyltransferase (tetradecanoyl-CoA) (r), EC 2.3.1.9, 2.3.1.155, 2.3.1.16
   Acetyl-CoA + Tetradecanoyl-CoA (n-C14:0CoA) ⇌ 3-Oxohexadecanoyl-CoA + Coenzyme A  (cytosol)
   Genes: WP_143333054.1

15. 3-hydroxyacyl-CoA dehydrogenase (3-oxohexadecanoyl-CoA), EC 1.1.1.211, 1.1.1.35
   3-Oxohexadecanoyl-CoA + H+ + Nicotinamide adenine dinucleotide - reduced ⇌ (S)-3-Hydroxyhexadecanoyl-CoA + Nicotinamide adenine dinucleotide  (cytosol)
   Genes: WP_112778781.1

16. 3-hydroxyacyl-CoA dehydratase (3-hydroxyhexadecanoyl-CoA), EC 4.2.1.74, 4.2.1.17
   (S)-3-Hydroxyhexadecanoyl-CoA ⇌ H2O + Trans-Hexadec-2-enoyl-CoA  (cytosol)
   Genes: WP_112778781.1

17. Acyl-CoA dehydrogenase (hexadecanoyl-CoA), EC 1.3.8.7, 1.3.8.9, 1.3.99.-, 1.3.8.8, 1.3.99.3, 1.3.3.6
   Flavin adenine dinucleotide oxidized + Palmitoyl-CoA (n-C16:0CoA) ⇌ Flavin adenine dinucleotide reduced + Trans-Hexadec-2-enoyl-CoA  (cytosol)

18. Acyl-CoA dehydrogenase (octanoyl-CoA), EC 1.3.8.7, 1.3.99.-, 1.3.8.8, 1.3.99.3, 1.3.3.6
   Flavin adenine dinucleotide oxidized + Octanoyl-CoA (n-C8:0CoA) ⇌ Flavin adenine dinucleotide reduced + Trans-Oct-2-enoyl-CoA  (cytosol)

19. 3-hydroxyacyl-CoA dehydratase (3-hydroxyoctanoyl-CoA), EC 4.2.1.74, 4.2.1.17
   (S)-3-Hydroxyoctanoyl-CoA ⇌ H2O + Trans-Oct-2-enoyl-CoA  (cytosol)
   Genes: WP_112778781.1

20. Acyl-CoA dehydrogenase (dodecanoyl-CoA), EC 1.3.8.7, 1.3.99.-, 1.3.8.8, 1.3.99.3, 1.3.3.6
   Dodecanoyl-CoA (n-C12:0CoA) + Flavin adenine dinucleotide oxidized → Trans-Dodec-2-enoyl-CoA + Flavin adenine dinucleotide reduced  (cytosol)

21. 3-hydroxyacyl-CoA dehydratase (3-hydroxydodecanoyl-CoA), EC 4.2.1.74, 4.2.1.17
   (S)-3-Hydroxydodecanoyl-CoA ⇌ Trans-Dodec-2-enoyl-CoA + H2O  (cytosol)
   Genes: WP_112778781.1

22. Fatty acid  CoA ligase  hexadecanoate, EC 6.2.1.3
   ATP + Coenzyme A + Hexadecanoate (n-C16:0) → AMP + Palmitoyl-CoA (n-C16:0CoA) + Diphosphate  (cytosol)
   Genes: WP_112778780.1

23. 3-hydroxyacyl-CoA dehydrogenase (3-oxooctanoyl-CoA), EC 1.1.1.211, 1.1.1.35
   3-Oxooctanoyl-CoA + H+ + Nicotinamide adenine dinucleotide - reduced ⇌ (S)-3-Hydroxyoctanoyl-CoA + Nicotinamide adenine dinucleotide  (cytosol)
   Genes: WP_112778781.1

24. 3-hydroxyacyl-CoA dehydrogenase (3-oxododecanoyl-CoA), EC 1.1.1.211, 1.1.1.35
   3-Oxododecanoyl-CoA + H+ + Nicotinamide adenine dinucleotide - reduced ⇌ (S)-3-Hydroxydodecanoyl-CoA + Nicotinamide adenine dinucleotide  (cytosol)
   Genes: WP_112778781.1

Genes: WP_143333054.1, WP_143333907.1, WP_112778781.1, WP_112778780.1